SynGO synapse annotation of MYH10
Organism: Homo sapiens
Type: Gene Ontology causal activity model
Rationale: Figure 6a,b: immunofluorescence imaging of cultured hippocampal neurons showed overexpressed α-myosin IIb (MYH10) was localized to the base of the spine head, showing enrichment in spines vs. dendrites.. Experimental description: M&M: "Briefly, the hippocampi of embryonal day 17 Wistar rat fetuses of either sex were dissected and brains obtained." "mCherry-tagged SWAP-70, myosin IXb, and myosin IIb constructs were kind gifts from Martin Bähler (SWAP-70 and Myosin IXb, WestfalianWilhelms-University, Münster, Germany) and Alan Rick Horwitz (MHCIIb, University of Virginia, USA)." Human protein was overexpressed, also for mutated sequence (Figure 5)
Gene products: MYH10

Annotated activities:
1. activity of MYH10 [PMID 30123108]
   occurs in: postsynaptic actin cytoskeleton (part of hippocampal formation) [PMID 30123108]